Inhibition of complex I of the electron transport chain leading to chemical induced Fanconi syndrome
Adverse outcome pathway 276, AOP-Wiki. Short name: Complex I inhibition leads to Fanconi syndrome

Abstract:
This AOP describes how inhibitors of complex I of the mitochondrial electron transport chain (ETC) can affect proximal tubule vectorial transport. This can lead to Fanconi syndrome (FS) as an adverse outcome, via a depletion of ATP leading to decreased vectorial transport. Indeed, chemicals that target complex I cause a large disturbance in the supply of electrons to the ETC, resulting in decreased efficiency of mitochondrial respiration. Since this process is responsible for the production of most of the ATP in mammalian cells, this likely results in an impairment of transport by ATP-dependent transporters such as the sodium/potassium ATPase. This leads to a decrease in downstream secondary active transports of water and solutes, which is the main characteristic of FS. The primary organism targeted with this AOP is humans, with potential applicability to other mammalian species. Vrije Universit is working in EU-ToxRisk case study 4 and the renal exploratory study on addressing data gaps, in particular, to produce data to be used in modeling of a quantitative AOP.

Events in order:
1. Molecular initiating event: Binding of inhibitor, NADH-ubiquinone oxidoreductase (complex I) [molecular level]
2. Key event: Inhibition, NADH-ubiquinone oxidoreductase  (complex I) [cellular level]
3. Key event: Oxidative phosphorylation, decreased [cellular level]
4. Key event: Decreased Na/K ATPase activity [cellular level]
5. Key event: Decreased proximal tubular vectorial transport [tissue level]
6. Adverse outcome: Chemical induced Fanconi syndrome [individual level]

Causal links:
- Binding of inhibitor, NADH-ubiquinone oxidoreductase (complex I) leads to Inhibition, NADH-ubiquinone oxidoreductase  (complex I) (adjacent)
- Inhibition, NADH-ubiquinone oxidoreductase  (complex I) leads to Oxidative phosphorylation, decreased (adjacent)
- Oxidative phosphorylation, decreased leads to Decreased Na/K ATPase activity (adjacent)
- Decreased Na/K ATPase activity leads to Decreased proximal tubular vectorial transport (adjacent)
- Decreased proximal tubular vectorial transport leads to Chemical induced Fanconi syndrome (adjacent)

Evidence for chemical initiation (Binding of inhibitor, NADH-ubiquinone oxidoreductase (complex I)):
Numerous hydrophobic, amphipathic compounds are known to inhibit the proton pumping NADH:ubiquinone oxidoreductase, also known as the ubiquinone reductase reaction of respiratory chain complex I (Fendel et al., 2008). However, the most studied examples of chemicals that inhibit CI are: rotenone and 1-methyl-4-phenyl-1,2,3,6-tetrahydropyridine (MPTP) (Desplats et al., 2012; Lin et al., 2012; Sava et al., 2007). Both, rotenone (pesticide) and MPP+ (the active metabolite of MPTP) are well known to reproduce the anatomical, neurochemical, behavioural and neuropathological features of PD-like syndrome (Betarbet et al., 200; Greenamyre et al., 2001). Indeed, an overwhelming evidence has accumulated in the existing literature suggesting such a link and therefore these two inhibitors of CI will be discussed in the context of all KE identified in this AOP.
1. Rotenone affinity to complex I binding sites.
Rotenone (a flavonoid, extracted from the several plants e.g. Derris scandens)is one of the most powerful, an irreversible inhibitor of CI, binding with high affinity to CI and is typically used to define the specific activity of this complex. Rotenone is extremely lipophilic, it crosses biological membrane easily and it gets into brain very rapidly. Rotenone inhibits 20 kDa subunit of complex I (PSST) labeling without effect on 36 kDa subunit of complex I (ND1) (Schuler and Casida, 2001). The interaction of rotenone with active ('pulsed') and thermally de-activated ('resting') membrane-bound Complex I as revealed by inhibition of NADH-ubiquinone- and ubiquinol-NAD+ reductase activities was studied. Ki = 1 x 10(-9) M, k(on) = 5 x 10(7) M-1 min-1 and k(off) = 0.02 min-1 (inhibitory effect of rotenone on NADH oxidation) and Ki = 2 x 10(-8) M (inhibition of reverse electron transfer) were determined for pulsed enzyme. The equilibrium between de-activated and active enzyme is reached (K approximately 100) after the slow strongly temperature-dependent de-activation process has completed. Rotenone partially prevents and reverses the enzyme de-activation. About two order of magnitude difference in affinity of rotenone to the active and de-activated forms of the enzyme was demonstrated (Grivennikova et al., 1997). Dose-dependent relative affinities of rotenone to the inhibitory site of CI is shown in Fig. 3B (for more detail Grivennikova et al., 1997).
Most of the studies suggest that hydrophobic inhibitors like rotenone or Piericidin A most likely disrupt the electron transfer between the terminal Fe-S cluster N2 and ubiquinone (Fig. 3A).
Fig. 3A. Rotenone structure and a schematic representation of its binding site (and other Rotenone-like compounds) to CI. IMS: inter-membrane space (based on Lummen, 1998)
Fig. 3B. Fig. 2. Relative affinities of rotenone to the inhibitory site(s) of Complex I. Panel (A): activated submitochondrial particles (SMP) (2.8 mg/ml, approx. 0.4 microM Complex I) were incubated in the standard reaction mixture for 20 min at 25oC and residual initial rate of NADH oxidation was measured. 100% correspond to the specific activity of 1.0 micromol/min per mg of protein. Panel (B): curve 1 (o), SMP (48 microg/ml, approx. 8 nM Complex I) were activated in the assay cuvette and pre-incubated with rotenone in the presence of gramicidin and 10 mM malonate for 20 min at 25oC and the residual NADH oxidase activity was then measured; black circle: the same as (o), except that pre-incubation with rotenone was made in the presence of 10 mM succinate (no gramicidin and malonate), 10 mM malonate and gramicidin were added simultaneously with 100 microM NADH to measure the residual activity. Curve 2, presents the reverse electron transfer activity and curve 3, de-activated SMP were preincubated with rotenone as described for curve 1(o) (for further details see Grivennikova et al., 1997). Panel (C): The same as Panel B, curve 3, except for enzyme concentration was 0.5 mg/ml and rotenone concentration range which was increased to show interaction of the inhibitor with de-activated enzyme. The activity was measured after 200-fold dilution into the assay mixture. All the continues lines corresponds to the theoretical titration curves for the reversible single site inhibition with Ki values of 1 nM, 20 nM and 80 nM for the curves 1, 2 and 3, respectively (for further details see Grivennikova et al., 1997).
2. MPTP affinity to complex I binding sites. MPTP is not directly binding to CI and it is therefore non-toxic to DA neurons. MPTP exerts its toxicity after it is metabolized by mono-amino-oxidase, type B (MAO B), in astrocytes to 1-methyl-4-phenylpyridinium (MPP+). This metabolite binds to CI, and is toxic. MPP+ is a good substrate for dopamine transporters (DAT), expressed selectively by DA neurons (Greenamyre et al (2001). Due to both a positive charge and an amphoteric character, MPP+ specifically accumulates in mitochondria, where despite a lower affinity to the binding site of complex I than rotenone, it reaches high enough intra-mitochondrial concentrations to inhibit CI activity (Ramsay et al., 1991). The binding affinity of MPP+ is low (mM range), and it can be totally reversed by washing out. Competitive binding experiments with rotenone and MPP+ suggest that the two compounds bind to the same site of the CI (Ramasay et al., 1991). Schuler and Casida (2001) reported that MPP+ inhibits PSST and elevates ND1 labelling subunits of the mitochondrial complex I.
3. General characteristics of other complex I inhibitors. There is a variety of CI inhibitors, both naturally occurring besides rotenone such as Piericidin A (from Streptomyces mobaraensis), acetogenins (from various Annonaceae species) as well as their derivatives, and synthetically manufactured compounds like pyridaben and various piperazin derivatives (Ichimaru et al. 2008). They have been used to probe the catalytic activity of complex I especially in order to clarify its ubiquinone binding site and indeed, most of these compounds inhibit the electron transfer step from the Fe-S clusters to ubiquinone (Friedrich et al. 1994). Therefore, classification of CI inhibitors is based on their types of action. Type A inhibitors, like piericidin A, 2-decyl-4-quinazolinyl amine (DQA), annonin VI and rolliniastatin-1 and -2, are considered to be antagonists of the ubiquinone substrate. For piericidin A, it has been shown that it inhibits NADH:Q2 activity in a partially competitive manner. Contrary to type A, type B inhibitors, like the commonly used rotenone, have hydrogen-bonding acceptors only in the cyclic head of the molecule and are non-competitive towards UQ (ubiquinone), but are believed to displace the semiquinone intermediate during the catalysis (Fig. 2). Finally, inhibitors classified as type C, like stigmatellin and capsaicin, form a third group of hydrophobic CI inhibitors that are believed to act as antagonists of reduced ubiquinone (Degli Esposti 1998, Friedrich et al. 1994, Haefeli 2012) (Fig. 2). Competition studies with representatives of all three different types of inhibitors revealed that type A and B and type B and C, but not type A and C, compete with each other for binding. This led to a suggestion that all CI inhibitors acting at the ubiquinone binding pocket share a common binding domain with partially overlapping sites (Okun et al. 1999).
Some inhibitors bind to the outside of the ubiquinone reduction site and do not fit the preceding classification. Examples of such compounds are ADP-ribose, which competes for substrate binding at the NADH site (Zharova and Vinogradov, 1997), and diphenyleneiodonium (DPI) that covalently binds to reduced flavin mononucleotide (FMN) in the hydrophilic part of the enzyme blocking the electron transfer to the Fe-S clusters (Majander et al., 1994). There are also new, commercially available insecticides/acaricides with potential to inhibit mitochondrial respiration such as benzimidazole, bullatacin, 6-chlorobenzothiadiazole, cyhalothrin, Fenazaquin Fenpyroximate, Hoe 110779, Pyridaben, Pyrimidifen, Sandoz 547A, Tebufenpyrad and Thiangazole (Greenamyre et al., 2001). It is clear that they are capable of inhibiting the mammalian CI of mitochondrial respiratory chain, by binding to and blocking ubiquinone-dependent NADH oxidation with high efficacy (Lummen, 1998).